Data on one enzyme class from the literature (BRENDA) (part 12 of 12)

Organism:
- 5 genes, including 1 plastidic isozyme; Arabidopsis thaliana [Gustavsson 2002]

pH Optimum:
- 7.8 assay at; Arabidopsis thaliana [Gustavsson 2002]

Enzyme: EC 1.8.4.11: peptide-methionine (S)-S-oxide reductase.
Names used:
- MsrA; further papers [Le 2008, Zhang 2008, Lei 2007, You 2008, Picot 2007, Oien 2008, Liu 2008, Haenold 2007, Moskovitz 2007, Gand 2007, Schallreuter 2008, Wassef 2007, Atack 2008, Minniti 2009, Ogawa 2010, Brennan 2009, Salmon 2009, Soriani 2009, Pascual 2009, Le 2009, Oien 2010, Kim 2009, Kwak 2010, Zhao 2010, Kim 2013]
- MsrA; further papers [Kwak 2012, Dokainish 2013, Couturier 2012, Lim 2013, Lim 2012, Jia 2011, Lim 2011, Guan 2017, Dixit 2017, Lourenco Dos Santos 2018, Jiang 2020, Singh 2017b, Singh 2017c, Sarkhel 2017, Peng 2018, Deng 2018, Das 2020, Arias 2020, Hage 2021, Yang 2017, Fu 2017, Yang 2019]
- MsrA (isoform); Trypanosoma cruzi [Arias 2010]
- MSRA-1; Caenorhabditis elegans [Minniti 2009, Minniti 2015]
- MsrA/B; Neisseria gonorrhoeae [Weissbach 2005]
- MsrA/B (bifunctional enzyme: EC 1.8.4.11/EC 1.8.4.12); Haemophilus influenzae, Neisseria meningitidis, Streptococcus pneumoniae, Helicobacter pylori, Streptococcus gordonii [Weissbach 2005]
- MsrA/B (enzyme contains activity of EC 1.8.4.11 and EC 1.8.4.12); Neisseria gonorrhoeae [Weissbach 2005]
- MsrA/MsrB (bifunctional enzyme EC 1.8.4.11/EC 1.8.4.12); Neisseria gonorrhoeae, Neisseria meningitidis [Kim 2007]
- MsrA1; Leptospira interrogans [Sasoni 2021]
- MSRA2; Solanum lycopersicum, Leptospira interrogans [Dai 2012, Sasoni 2021]
- MSRA4; Nicotiana tabacum [Liu 2013]
- msrAB; Helicobacter pylori [Kim 2021]
- MsrABTk (bifunctional enzyme (EC 1.8.1.11/1.8.1.12)); Thermococcus kodakarensis [Fukushima 2007]
- MsrBA (bifunctional methionine sulfoxide reductase (EC 1.8.4.11/EC 1.8.4.12)); Shewanella oneidensis [Chen 2007]
- Peptide Met(O) reductase; Xanthomonas campestris [Vattanaviboon 2005]
- peptide methionine S-sulfoxide reductase; Homo sapiens [Ogawa 2006]
- peptide methionine sulfoxide reductase; Escherichia coli, Neisseria gonorrhoeae, Streptococcus pneumoniae, Bos taurus, Mycobacterium tuberculosis, Mycoplasma genitalium, Homo sapiens, Drosophila melanogaster, Rattus norvegicus, Saccharomyces cerevisiae, Arabidopsis thaliana, Secale cereale, Xanthomonas campestris, Aggregatibacter actinomycetemcomitans, Dickeya chrysanthemi [Wizemann 1996, Lowther 2000, St.John 2001, Dhandayuthapani 2001, Ruan 2002, Hansel 2002, Weissbach 2002, Spector 2003, Petropoulos 2005, Picot 2004, Vougier 2004, Gustavsson 2002, Romero 2004, In 2005, Tete-Favier 2000, Kim 2006, Kuschel 1999, Vattanaviboon 2005, Mintz 2002, El Hassouni 1999]
- peptide methionine sulfoxide reductase A; Arabidopsis thaliana [Romero 2006]
- peptide methionine sulfoxide reductase type A; Bacillus subtilis, Neisseria meningitidis, Solanum lycopersicum, Deinococcus radiodurans, Neisseria gonorrhoeae, Bos taurus, Escherichia coli, Mycobacterium tuberculosis [Kauffmann 2005]
- peptide methionine sulphoxide reductase; Brucella anthropi [Tamburro 2004]
- peptide-methionine (S)-S-oxide reductase; Xanthomonas campestris [Vattanaviboon 2005]
- peptide-methionine sulfoxide reductase; Saccharomyces cerevisiae [Moskovitz 1998]
- PilA; Neisseria gonorrhoeae [Skaar 2002]
- PilB; Neisseria meningitidis, Neisseria gonorrhoeae [Olry 2002, Weissbach 2005, Lowther 2002]
- PilB protein bifunctional enzyme EC 1.8.4.11/1.8.4.12; Neisseria meningitidis [Quinternet 2008]
- PMSR; Arabidopsis thaliana, Secale cereale, Escherichia coli [Gustavsson 2002, Romero 2004, In 2005, Tete-Favier 2000]
- PMSRA; Arabidopsis thaliana [Romero 2006]
- protein-methionine-S-oxide-reductase; Xanthomonas campestris [Vattanaviboon 2005]
- sulindac reductase; Bos taurus [Etienne 2003]
- TbmsrA; Trypanosoma brucei brucei [Guerrero 2017]
- TCDM_14270; Trypanosoma cruzi [Arias 2020]

References:
[Wizemann 1996] Wizemann, T.M.; Moskovitz, J.; Pearce, B.J.; Cundell, D.; Arvidson, C.G.; So, M.; Weissbach, H.; Brot, N.; Masure, H.R. Peptide methionine-sulfoxide reductase contributes to the maintenance of adhesions in three major pathogens (1996), Proc. Natl. Acad. Sci. USA, 93, 7985-7990.
[Lowther 2000] Lowther, W.T.; Brot, N.; Weissbach, H.; Honek, J.F.; Matthews, B.W. Thiol-disulfide exchange is involved in the catalytic mechanism of peptide methionine sulfoxide reductase (2000), Proc. Natl. Acad. Sci. USA, 97, 6463-6468.
[St.John 2001] St.John, G.; Brot, N.; Ruan, J.; Erdjument-Bromage, H.; Tempst, P.; Weissbach, H.; Nathan, C. Peptide methionine sulfoxide reductase from Escherichia coli and Mycobacterium tuberculosis protects bacteria against oxidative damage from reactive nitrogen intermediates (2001), Proc. Natl. Acad. Sci. USA, 98, 9901-9906.
[Dhandayuthapani 2001] Dhandayuthapani, S.; Blaylock, M.W.; Bebear, C.M.; Rasmussen, W.G.; Baseman, J.B. Peptide methionine sulfoxide reductase (MsrA) is a virulence determinant in Mycoplasma genitalium (2001), J. Bacteriol., 183, 5645-5650.
[Ruan 2002] Ruan, H.; Tang, X.D.; Chen, M.L.; Joiner, M.A.; Sun, G.; Brot, N.; Weissbach, H.; Heinemann, S.H.; Iverson, L.; Wu, C.F.; Hoshi, T. High-quality life extension by the enzyme peptide methionine sulfoxide reductase (2002), Proc. Natl. Acad. Sci. USA, 99, 2748-2753.
[Olry 2002] Olry, A.; Boschi-Muller, S.; Marraud, M.; Sanglier-Cianferani, S.; Van Dorsselear, A.; Branlant, G. Characterization of the methionine sulfoxide reductase activities of PILB, a probable virulence factor from Neisseria meningitidis (2002), J. Biol. Chem., 277, 12016-12022.
[Hansel 2002] Hansel, A.; Kuschel, L.; Hehl, S.; Lemke, C.; Agricola, H.J.; Hoshi, T.; Heinemann, S.H. Mitochondrial targeting of the human peptide methionine sulfoxide reductase (MSRA), an enzyme involved in the repair of oxidized proteins (2002), FASEB J., 16, 911-913.
[Weissbach 2002] Weissbach, H.; Etienne, F.; Hoshi, T.; Heinemann, S.H.; Lowther, W.T.; Matthews, B.; St John, G.; Nathan, C.; Brot, N. Peptide methionine sulfoxide reductase: structure, mechanism of action, and biological function (2002), Arch. Biochem. Biophys., 397, 172-178.
[Spector 2003] Spector, D.; Etienne, F.; Brot, N.; Weissbach, H. New membrane-associated and soluble peptide methionine sulfoxide reductases in Escherichia coli (2003), Biochem. Biophys. Res. Commun., 302, 284-289.
[Etienne 2003] Etienne, F.; Resnick, L.; Sagher, D.; Brot, N.; Weissbach, H. Reduction of Sulindac to its active metabolite, sulindac sulfide: assay and role of the methionine sulfoxide reductase system (2003), Biochem. Biophys. Res. Commun., 312, 1005-1010.
[Weissbach 2005] Weissbach, H.; Resnick, L.; Brot, N. Methionine sulfoxide reductases: history and cellular role in protecting against oxidative damage (2005), Biochim. Biophys. Acta, 1703, 203-212.
[Kauffmann 2005] Kauffmann, B.; Aubry, A.; Favier, F. The three-dimensional structures of peptide methionine sulfoxide reductases: current knowledge and open questions (2005), Biochim. Biophys. Acta, 1703, 249-260.
[Petropoulos 2005] Petropoulos, I.; Friguet, B. Protein maintenance in aging and replicative senescence: a role for the peptide methionine sulfoxide reductases (2005), Biochim. Biophys. Acta, 1703, 261-266.
[Picot 2004] Picot, C.R.; Perichon, M.; Cintrat, J.C.; Friguet, B.; Petropoulos, I. The peptide methionine sulfoxide reductases, MsrA and MsrB (hCBS-1), are downregulated during replicative senescence of human WI-38 fibroblasts (2004), FEBS Lett., 558, 74-78.
[Tamburro 2004] Tamburro, A.; Robuffo, I.; Heipieper, H.J.; Allocati, N.; Rotilio, D.; Di Ilio, C.; Favaloro, B. Expression of glutathione S-transferase and peptide methionine sulphoxide reductase in Ochrobactrum anthropi is correlated to the production of reactive oxygen species caused by aromatic substrates (2004), FEMS Microbiol. Lett., 241, 151-156.
[Vougier 2004] Vougier, S.; Mary, J.; Dautin, N.; Vinh, J.; Friguet, B.; Ladant, D. Essential role of methionine residues in calmodulin binding to Bordetelle pertussis adenylate cyclase, as probed by selective oxidation and repair by the peptide methionine sulfoxide reductases (2004), J. Biol. Chem., 279, 30210-30218.
[Lowther 2002] Lowther, W.T.; Weissbach, H.; Etienne, F.; Brot, N.; Matthews, B.W. The mirrored methionine sulfoxide reductases of Neisseria gonorrhoeae pilB (2002), Nat. Struct. Biol., 9, 348-352.
[Gustavsson 2002] Gustavsson, N.; Kokke, B.P.; Harndahl, U.; Silow, M.; Bechtold, U.; Poghosyan, Z.; Murphy, D.; Boelens, W.C.; Sundby, C. A peptide methionine sulfoxide reductase highly expressed in photosynthetic tissue in Arabidopsis thaliana can protect the chaperone-like activity of a chloroplast-localized small heat shock protein (2002), Plant J., 29, 545-553.
[Romero 2004] Romero, H.M.; Berlett, B.S.; Jensen, P.J.; Pell, E.J.; Tien, M. Investigations into the role of the plastidial peptide methionine sulfoxide reductase in response to oxidative stress in Arabidopsis (2004), Plant Physiol., 136, 3784-3794.
[In 2005] In, O.; Berberich, T.; Romdhane, S.; Feierabend, J. Changes in gene expression during dehardening of cold-hardened winter rye (Secale cereale L.) leaves and potential role of a peptide methionine sulfoxide reductase in cold-acclimation (2005), Planta, 220, 941-950.
[Tete-Favier 2000] Tete-Favier, F.; Cobessi, D.; Leonard, G.A.; Azza, S.; Talfournier, F.; Boschi-Muller, S.; Branlant, G.; Aubry, A. Crystallization and preliminary X-ray diffraction studies of the peptide methionine sulfoxide reductase from Escherichia coli (2000), Acta Crystallogr. Sect. D, 56, 1194-1197.
[Kim 2006] Kim, H.Y.; Gladyshev, V.N. Alternative first exon splicing regulates subcellular distribution of methionine sulfoxide reductases (2006), BMC Mol. Biol., 7, 11.
[Kuschel 1999] Kuschel, L.; Hansel, A.; Schonherr, R.; Weissbach, H.; Brot, N.; Hoshi, T.; Heinemann, S.H. Molecular cloning and functional expression of a human peptide methionine sulfoxide reductase (hMsrA) (1999), FEBS Lett., 456, 17-21.
[Vattanaviboon 2005] Vattanaviboon, P.; Seeanukun, C.; Whangsuk, W.; Utamapongchai, S.; Mongkolsuk, S. Important role for methionine sulfoxide reductase in the oxidative stress response of Xanthomonas campestris pv. phaseoli (2005), J. Bacteriol., 187, 5831-5836.
[Ogawa 2006] Ogawa, F.; Sander, C.S.; Hansel, A.; Oehrl, W.; Kasperczyk, H.; Elsner, P.; Shimizu, K.; Heinemann, S.H.; Thiele, J.J. The repair enzyme peptide methionine-S-sulfoxide reductase is expressed in human epidermis and upregulated by UVA radiation (2006), J. Invest. Dermatol., 126, 1128-1134.
[Mintz 2002] Mintz, K.P.; Moskovitz, J.; Wu, H.; Fives-Taylor, P.M. Peptide methionine sulfoxide reductase (MsrA) is not a major virulence determinant for the oral pathogen Actinobacillus actinomycetemcomitans (2002), Microbiology, 148, 3695-3703.
[Romero 2006] Romero, H.M.; Pell, E.J.; Tien, M. Expression profile analysis and biochemical properties of the peptide methionine sulfoxide reductase A (PMSRA) gene family in Arabidopsis (2006), Plant Sci., 170, 705-714.
[Moskovitz 1998] Moskovitz, J.; Flescher, E.; Berlett, B.S.; Azare, J.; Poston, J.M.; Stadtman, E.R. Overexpression of peptide-methionine sulfoxide reductase in Saccharomyces cerevisiae and human T cells provides them with high resistance to oxidative stress (1998), Proc. Natl. Acad. Sci. USA, 95, 14071-14075.
[El Hassouni 1999] El Hassouni, M.; Chambost, J.P.; Expert, D.; Van Gijsegem, F.; Barras, F. The minimal gene set member msrA, encoding peptide methionine sulfoxide reductase, is a virulence determinant of the plant pathogen Erwinia chrysanthemi (1999), Proc. Natl. Acad. Sci. USA, 96, 887-892.
[Skaar 2002] Skaar, E.P.; Tobiason, D.M.; Quick, J.; Judd, R.C.; Weissbach, H.; Etienne, F.; Brot, N.; Seifert, H.S. The outer membrane localization of the Neisseria gonorrhoeae MsrA/B is involved in survival against reactive oxygen species (2002), Proc. Natl. Acad. Sci. USA, 99, 10108-10113.
[Kim 2007] Kim, H.Y.; Gladyshev, V.N. Methionine sulfoxide reductases: selenoprotein forms and roles in antioxidant protein repair in mammals (2007), Biochem. J., 407, 321-329.
[Chen 2007] Chen, B.; Markillie, L.M.; Xiong, Y.; Mayer, M.U.; Squier, T.C. Increased catalytic efficiency following gene fusion of bifunctional methionine sulfoxide reductase enzymes from Shewanella oneidensis (2007), Biochemistry, 46, 14153-14161.
[Le 2008] Le, D.T.; Liang, X.; Fomenko, D.E.; Raza, A.S.; Chong, C.K.; Carlson, B.A.; Hatfield, D.L.; Gladyshev, V.N. Analysis of methionine/selenomethionine oxidation and methionine sulfoxide reductase function using methionine-rich proteins and antibodies against their oxidized forms (2008), Biochemistry, 47, 6685-6694.
[Quinternet 2008] Quinternet, M.; Tsan, P.; Neiers, F.; Beaufils, C.; Boschi-Muller, S.; Averlant-Petit, M.C.; Branlant, G.; Cung, M.T. Solution structure and dynamics of the reduced and oxidized forms of the N-terminal domain of PilB from Neisseria meningitidis (2008), Biochemistry, 47, 8577-8589.
[Zhang 2008] Zhang, X.H.; Weissbach, H. Origin and evolution of the protein-repairing enzymes methionine sulphoxide reductases (2008), Biol. Rev. Camb. Philos. Soc., 83, 249-257.
[Lei 2007] Lei, K.F.; Wang, Y.F.; Zhu, X.Q.; Lu, P.C.; Sun, B.S.; Jia, H.L.; Ren, N.; Ye, Q.H.; Sun, H.C.; Wang, L.; Tang, Z.Y.; Qin, L.X. Identification of MSRA gene on chromosome 8p as a candidate metastasis suppressor for human hepatitis B virus-positive hepatocellular carcinoma (2007), BMC Cancer, 7, 172.
[You 2008] You, C.; Sekowska, A.; Francetic, O.; Martin-Verstraete, I.; Wang, Y.; Danchin, A. Spx mediates oxidative stress regulation of the methionine sulfoxide reductases operon in Bacillus subtilis (2008), BMC Microbiol., 8, 128.
[Picot 2007] Picot, C.R.; Moreau, M.; Juan, M.; Noblesse, E.; Nizard, C.; Petropoulos, I.; Friguet, B. Impairment of methionine sulfoxide reductase during UV irradiation and photoaging (2007), Exp. Gerontol., 42, 859-863.
[Oien 2008] Oien, D.B.; Osterhaus, G.L.; Latif, S.A.; Pinkston, J.W.; Fulks, J.; Johnson, M.; Fowler, S.C.; Moskovitz, J. MsrA knockout mouse exhibits abnormal behavior and brain dopamine levels (2008), Free Radic. Biol. Med., 45, 193-200.
[Liu 2008] Liu, F.; Hindupur, J.; Nguyen, J.L.; Ruf, K.J.; Zhu, J.; Schieler, J.L.; Bonham, C.C.; Wood, K.V.; Davisson, V.J.; Rochet, J.C. Methionine sulfoxide reductase A protects dopaminergic cells from Parkinsons disease-related insults (2008), Free Radic. Biol. Med., 45, 242-255.
[Haenold 2007] Haenold, R.; Wassef, R.; Hansel, A.; Heinemann, S.H.; Hoshi, T. Identification of a new functional splice variant of the enzyme methionine sulphoxide reductase A (MSRA) expressed in rat vascular smooth muscle cells (2007), Free Radic. Res., 41, 1233-1245.
[Moskovitz 2007] Moskovitz, J. Prolonged selenium-deficient diet in MsrA knockout mice causes enhanced oxidative modification to proteins and affects the levels of antioxidant enzymes in a tissue-specific manner (2007), Free Radic. Res., 41, 162-171.
[Fukushima 2007] Fukushima, E.; Shinka, Y.; Fukui, T.; Atomi, H.; Imanaka, T. Methionine sulfoxide reductase from the hyperthermophilic archaeon Thermococcus kodakaraensis, an enzyme designed to function at suboptimal growth temperatures (2007), J. Bacteriol., 189, 7134-7144.
[Gand 2007] Gand, A.; Antoine, M.; Boschi-Muller, S.; Branlant, G. Characterization of the amino acids involved in substrate specificity of methionine sulfoxide reductase A (2007), J. Biol. Chem., 282, 20484-20491.
[Schallreuter 2008] Schallreuter, K.U.; Ruebsam, K.; Gibbons, N.C.; Maitland, D.J.; Chavan, B.; Zothner, C.; Rokos, H.; Wood, J.M. Methionine sulfoxide reductases A and B are deactivated by hydrogen peroxide (H2O2) in the epidermis of patients with vitiligo (2008), J. Invest. Dermatol., 128, 808-815.
[Wassef 2007] Wassef, R.; Haenold, R.; Hansel, A.; Brot, N.; Heinemann, S.H.; Hoshi, T. Methionine sulfoxide reductase A and a dietary supplement S-methyl-L-cysteine prevent Parkinsons-like symptoms (2007), J. Neurosci., 27, 12808-12816.
[Atack 2008] Atack, J.M.; Kelly, D.J. Contribution of the stereospecific methionine sulphoxide reductases MsrA and MsrB to oxidative and nitrosative stress resistance in the food-borne pathogen Campylobacter jejuni (2008), Microbiology, 154, 2219-2230.
[Minniti 2009] Minniti, A.N.; Cataldo, R.; Trigo, C.; Vasquez, L.; Mujica, P.; Leighton, F.; Inestrosa, N.C.; Aldunate, R. Methionine sulfoxide reductase A expression is regulated by the DAF-16/FOXO pathway in Caenorhabditis elegans (2009), Aging Cell, 8, 690-705.
[Ogawa 2010] Ogawa, F.; Shimizu, K.; Hara, T.; Muroi, E.; Komura, K.; Takenaka, M.; Hasegawa, M.; Fujimoto, M.; Takehara, K.; Sato, S. Autoantibody against one of the antioxidant repair enzymes, methionine sulfoxide reductase A, in systemic sclerosis: association with pulmonary fibrosis and vascular damage (2010), Arch. Dermatol. Res., 302, 27-35.
[Brennan 2009] Brennan, L.A.; Lee, W.; Giblin, F.J.; David, L.L.; Kantorow, M. Methionine sulfoxide reductase A (MsrA) restores alpha-crystallin chaperone activity lost upon methionine oxidation (2009), Biochim. Biophys. Acta, 1790, 1665-1672.
[Salmon 2009] Salmon, A.B.; Perez, V.I.; Bokov, A.; Jernigan, A.; Kim, G.; Zhao, H.; Levine, R.L.; Richardson, A. Lack of methionine sulfoxide reductase A in mice increases sensitivity to oxidative stress but does not diminish life span (2009), FASEB J., 23, 3601-3608.
[Soriani 2009] Soriani, F.M.; Kress, M.R.; Fagundes de Gouvea, P.; Malavazi, I.; Savoldi, M.; Gallmetzer, A.; Strauss, J.; Goldman, M.H.; Goldman, G.H. Functional characterization of the Aspergillus nidulans methionine sulfoxide reductases (msrA and msrB) (2009), Fungal Genet. Biol., 46, 410-417.
[Pascual 2009] Pascual, I.; Larrayoz, I.M.; Rodriguez, I.R. Retinoic acid regulates the human methionine sulfoxide reductase A (MSRA) gene via two distinct promoters (2009), Genomics, 93, 62-71.
[Le 2009] Le, H.T.; Chaffotte, A.F.; Demey-Thomas, E.; Vinh, J.; Friguet, B.; Mary, J. Impact of hydrogen peroxide on the activity, structure, and conformational stability of the oxidized protein repair enzyme methionine sulfoxide reductase A (2009), J. Mol. Biol., 393, 58-66.
[Oien 2010] Oien, D.B.; Osterhaus, G.L.; Lundquist, B.L.; Fowler, S.C.; Moskovitz, J. Caloric restriction alleviates abnormal locomotor activity and dopamine levels in the brain of the methionine sulfoxide reductase A knockout mouse (2010), Neurosci. Lett., 468, 38-41.
[Kim 2009] Kim, H.Y.; Zhang, Y.; Lee, B.C.; Kim, J.R.; Gladyshev, V.N. The selenoproteome of Clostridium sp. OhILAs: characterization of anaerobic bacterial selenoprotein methionine sulfoxide reductase A (2009), Proteins, 74, 1008-1017.
[Kwak 2010] Kwak, G.H.; Choi, S.H.; Kim, H.Y. Dimethyl sulfoxide elevates hydrogen peroxide-mediated cell death in Saccharomyces cerevisiae by inhibiting the antioxidant function of methionine sulfoxide reductase A (2010), BMB Rep., 43, 622-628.
[Zhao 2010] Zhao, H.; Kim, G.; Liu, C.; Levine, R.L. Transgenic mice overexpressing methionine sulfoxide reductase A: characterization of embryonic fibroblasts (2010), Free Radic. Biol. Med., 49, 641-648.
[Arias 2010] Arias, D.G.; Cabeza, M.S.; Erben, E.D.; Carranza, P.G.; Lujan, H.D.; Tellez Inon, M.T.; Iglesias, A.A.; Guerrero, S.A. Functional characterization of methionine sulfoxide reductase A from Trypanosoma spp. (2010), Free Radic. Biol. Med., 50, 37-46.
[Kim 2013] Kim, J.I.; Choi, S.H.; Jung, K.J.; Lee, E.; Kim, H.Y.; Park, K.M. Protective role of methionine sulfoxide reductase A against ischemia/reperfusion injury in mouse kidney and its involvement in the regulation of trans-sulfuration pathway (2013), Antioxid. Redox Signal., 18, 2241-2250.
[Kwak 2012] Kwak, G.H.; Hwang, K.Y.; Kim, H.Y. Analyses of methionine sulfoxide reductase activities towards free and peptidyl methionine sulfoxides (2012), Arch. Biochem. Biophys., 527, 1-5.
[Dokainish 2013] Dokainish, H.M.; Gauld, J.W. A molecular dynamics and quantum mechanics/molecular mechanics study of the catalytic reductase mechanism of methionine sulfoxide reductase A: formation and reduction of a sulfenic acid (2013), Biochemistry, 52, 1814-1827.
[Couturier 2012] Couturier, J.; Vignols, F.; Jacquot, J.P.; Rouhier, N. Glutathione- and glutaredoxin-dependent reduction of methionine sulfoxide reductase A (2012), FEBS Lett., 586, 3894-3899.
[Lim 2013] Lim, J.C.; Kim, G.; Levine, R.L. Stereospecific oxidation of calmodulin by methionine sulfoxide reductase A (2013), Free Radic. Biol. Med., 61C, 257-264.
[Lim 2012] Lim, J.C.; Gruschus, J.M.; Ghesquiere, B.; Kim, G.; Piszczek, G.; Tjandra, N.; Levine, R.L. Characterization and solution structure of mouse myristoylated methionine sulfoxide reductase A (2012), J. Biol. Chem., 287, 25589-25595.
[Jia 2011] Jia, P.; Zhang, C.; Jia, Y.; Webster, K.A.; Huang, X.; Kochegarov, A.A.; Lemanski, S.L.; Lemanski, L.F. Identification of a truncated form of methionine sulfoxide reductase A expressed in mouse embryonic stem cells (2011), J. Biomed. Sci., 18, 46.
[Lim 2011] Lim, J.C.; You, Z.; Kim, G.; Levine, R.L. Methionine sulfoxide reductase A is a stereospecific methionine oxidase (2011), Proc. Natl. Acad. Sci. USA, 108, 10472-10477.
[Dai 2012] Dai, C.; Han, W.; Wang, M.H. Two highly homologous methionine sulfoxide reductase A from tomato (Solanum lycopersicum), exhibit distinct catalytic properties (2012), Protein J., 31, 285-292.
[Liu 2013] Liu, L.; Wang, M.H. Expression and biological properties of a novel methionine sulfoxide reductase A in tobacco (Nicotiana tabacum) (2013), Protein J., 32, 266-274.
[Guan 2017] Guan, X.L.; Wu, P.F.; Wang, S.; Zhang, J.J.; Shen, Z.C.; Luo, H.; Chen, H.; Long, L.H.; Chen, J.G.; Wang, F. Dimethyl sulfide protects against oxidative stress and extends lifespan via a methionine sulfoxide reductase A-dependent catalytic mechanism (2017), Aging Cell, 16, 226-236 .
[Minniti 2015] Minniti, A.N.; Arrazola, M.S.; Bravo-Zehnder, M.; Ramos, F.; Inestrosa, N.C.; Aldunate, R. The protein oxidation repair enzyme methionine sulfoxide reductase a modulates Abeta aggregation and toxicity in vivo (2015), Antioxid. Redox Signal., 22, 48-62 .
[Dixit 2017] Dixit, S.K.; Hota, D.P.; Rajan, P.; Mishra, P.K.; Goswami, T.K.; Mahawar, M. Salmonella Typhimurium methionine sulfoxide reductase A (MsrA) prefers TrxA in repairing methionine sulfoxide (2017), Prep. Biochem. Biotechnol., 47, 137-142 .
[Kim 2021] Kim, S.; Lee, K.; Park, S.H.; Kwak, G.H.; Kim, M.S.; Kim, H.Y.; Hwang, K.Y. Structural insights into a bifunctional peptide methionine sulfoxide reductase MsrA/B fusion protein from Helicobacter pylori (2021), Antioxidants (Basel), 10, 389 .
[Lourenco Dos Santos 2018] Lourenco Dos Santos, S.; Petropoulos, I.; Friguet, B. The oxidized protein repair enzymes methionine sulfoxide reductases and their roles in protecting against oxidative stress, in ageing and in regulating protein function (2018), Antioxidants (Basel), 7, 191 .
[Jiang 2020] Jiang, B.; Adams, Z.; Moonah, S.; Shi, H.; Maupin-Furlow, J.; Moskovitz, J. The antioxidant enzyme methionine sulfoxide reductase A (MsrA) interacts with Jab1/CSN5 and regulates its function (2020), Antioxidants (Basel), 9, 452 .
[Singh 2017b] Singh, M.P.; Kim, K.Y.; Kwak, G.H.; Baek, S.H.; Kim, H.Y. Methionine sulfoxide reductase A protects against lipopolysaccharide-induced septic shock via negative regulation of the proinflammatory responses (2017), Arch. Biochem. Biophys., 631, 42-48 .
[Singh 2017c] Singh, M.P.; Kwak, G.H.; Kim, K.Y.; Kim, H.Y. Methionine sulfoxide reductase A protects hepatocytes against acetaminophen-induced toxicity via regulation of thioredoxin reductase 1 expression (2017), Biochem. Biophys. Res. Commun., 487, 695-701 .
[Sarkhel 2017] Sarkhel, R.; Rajan, P.; Gupta, A.K.; Kumawat, M.; Agarwal, P.; Shome, A.; Puii, L.; Mahawar, M. Methionine sulfoxide reductase A of Salmonella Typhimurium interacts with several proteins and abets in its colonization in the chicken (2017), Biochim. Biophys. Acta Gen. Subj., 1861, 3238-3245 .
[Sasoni 2021] Sasoni, N.; Hartman, M.; Guerrero, S.; Iglesias, A.; Arias, D. Functional characterization of methionine sulfoxide reductases from Leptospira interrogans (2021), Biochim. Biophys. Acta Proteins Proteom., 1869, 140575 .
[Peng 2018] Peng, L.; Wen, Y.; Chen, Y.; Yuan, Z.; Zhou, Y.; Cheng, X.; Chen, Y.; Yang, J. Biocatalytic preparation of chiral sulfoxides through asymmetric reductive resolution by methionine sulfoxide reductase A (2018), ChemCatChem, 10, 3284-3290 .
[Guerrero 2017] Guerrero, S.A.; Arias, D.G.; Cabeza, M.S.; Law, M.C.Y.; DAmico, M.; Kumar, A.; Wilkinson, S.R. Functional characterisation of the methionine sulfoxide reductase repertoire in Trypanosoma brucei (2017), Free Radic. Biol. Med., 112, 524-533 .
[Deng 2018] Deng, Y.; Jiang, B.; Rankin, C.L.; Toyo-Oka, K.; Richter, M.L.; Maupin-Furlow, J.A.; Moskovitz, J. Methionine sulfoxide reductase A (MsrA) mediates the ubiquitination of 14-3-3 protein isotypes in brain (2018), Free Radic. Biol. Med., 129, 600-607 .
[Das 2020] Das, K.; Garnica, O.; Flores, J.; Dhandayuthapani, S. Methionine sulfoxide reductase A (MsrA) modulates cells and protects against Mycoplasma genitalium induced cytotoxicity (2020), Free Radic. Biol. Med., 152, 323-335 .
[Arias 2020] Arias, D.G.; Cabeza, M.S.; Echarren, M.L.; Faral-Tello, P.; Iglesias, A.A.; Robello, C.; Guerrero, S.A. On the functionality of a methionine sulfoxide reductase B from Trypanosoma cruzi (2020), Free Radic. Biol. Med., 158, 96-114 .
[Hage 2021] Hage, H.; Rosso, M.N.; Tarrago, L. Distribution of methionine sulfoxide reductases in fungi and conservation of the free-methionine-R-sulfoxide reductase in multicellular eukaryotes (2021), Free Radic. Biol. Med., 169, 187-215 .
[Yang 2017] Yang, J.; Yuan, Z.; Zhou, Y.; Zhao, J.; Yang, M.; Cheng, X.; Ou, G.; Chen, Y. Asymmetric reductive resolution of racemic sulfoxides by recombinant methionine sulfoxide reductase from a Pseudomonas monteilii strain (2017), J. Mol. Catal. B, 133, S588-S592 .
[Fu 2017] Fu, X.; Adams, Z.; Liu, R.; Hepowit, N.L.; Wu, Y.; Bowmann, C.F.; Moskovitz, J.; Maupin-Furlow, J.A. Methionine sulfoxide reductase A (MsrA) and its function in ubiquitin-like protein modification in archaea (2017), mBio, 8, e01169-17 .
[Yang 2019] Yang, J.; Wen, Y.; Peng, L.; Chen, Y.; Cheng, X.; Chen, Y. Identification of MsrA homologues for the preparation of (R)-sulfoxides at high substrate concentrations (2019), Org. Biomol. Chem., 17, 3381-3388 .